EPHX2: pathway-derived functional interactions
Reactome functional interaction network. Organism: Homo sapiens.

- EPHX2 is acted on by [expression control] HNF4A.
- EPHX2 is functionally linked, without direction, to [same complex, shared input] PEX10, PEX12, PEX13, PEX14, PEX2, PEX5.